Organism: Solanum lycopersicum (Tomato) (Lycopersicon esculentum)

Sub-pathway: 2-oxobutanoate from L-threonine
Step 1 of 1: Threonine dehydratase 1 biosynthetic, chloroplastic, gene TD1, UniProt A0FKE6, EC 4.3.1.19
  L-threonine = 2-oxobutanoate + NH4(+) [RHEA:22108] PMID:21436043
  Cofactors: pyridoxal 5'-phosphate
  Regulation: Strongly inhibited by 1 mM isoleucine.
  Location: Plastid, chloroplast
  Evidence for the pathway: by sequence model
Step 1 of 1: Threonine dehydratase 2 biosynthetic, chloroplastic, gene TD2, UniProt P25306, EC 4.3.1.17, 4.3.1.19
  L-threonine = 2-oxobutanoate + NH4(+) [RHEA:22108] PMID:17416643, PMID:2011578, PMID:21436043
  L-serine = pyruvate + NH4(+) [RHEA:19169] PMID:17416643
  Cofactors: pyridoxal 5'-phosphate
  Regulation: Threonine dehydratase 2 biosynthetic, chloroplastic: Strongly inhibited by 1 mM isoleucine (PubMed:21436043). Processed threonine dehydratase 2: Not inhibited by isoleucine (PubMed:17416643, PubMed:21436043).
  Location: Plastid, chloroplast
  Function: [Threonine dehydratase 2 biosynthetic, chloroplastic]: Not required for normal growth and development of the plant (PubMed:21436043).
  Function: [Processed threonine dehydratase 2]: Involved in defense against lepidopteran, but not coleopteran herbivore insects (PubMed:17416643, PubMed:21436043). Acts in the insect gut to degrade threonine, which is an essential and limiting nutrient for the growth of lepidopteran larvae (Probable). Active against both L-threonine and L-serine (PubMed:17416643).

Pathway: L-isoleucine biosynthesis (amino-acid biosynthesis) in Solanum lycopersicum (Tomato) (Lycopersicon esculentum).
